Reaction: UMP + Undecaprenyl-diphospho-N-acetylmuramoyl-L-alanyl-D-glutamyl-L-lysyl-glycyl-D-alanine = all-trans-undecaprenyl phosphate + UDP-N-acetylmuramoyl-L-alanyl-D-glutamyl-L-lysyl-glycyl-D-alanine
Not balanced or not checked.
Compounds:
- UMP (MNXM1104823; chebi:57865), C9H11N2O9P, charge -2, SMILES O=C1C=CN([C@@H]2O[C@H](COP(=O)([O-])[O-])[C@@H](O)[C@H]2O)C(=O)N1
- Undecaprenyl-diphospho-N-acetylmuramoyl-L-alanyl-D-glutamyl-L-lysyl-glycyl-D-alanine (MNXM169392; sabiorkM:23732)
- all-trans-undecaprenyl phosphate (MNXM1371451; chebi:57654), C55H89O4P, charge -2, SMILES CC(C)=CCC/C(C)=C/CC/C(C)=C/CC/C(C)=C/CC/C(C)=C/CC/C(C)=C/CC/C(C)=C/CC/C(C)=C/CC/C(C)=C/CC/C(C)=C/CC/C(C)=C/COP(=O)([O-])[O-]
- UDP-N-acetylmuramoyl-L-alanyl-D-glutamyl-L-lysyl-glycyl-D-alanine (MNXM169378; sabiorkM:23726)

The same reaction in each source database:
- SABIO-RK: Undecaprenyl phosphate + UDP-N-acetylmuramoyl-L-alanyl-D-glutamyl-L-lysyl-glycyl-D-alanine = UMP + Undecaprenyl-diphospho-N-acetylmuramoyl-L-alanyl-D-glutamyl-L-lysyl-glycyl-D-alanine

Names: phospho-N-acetylmuramoyl-pentapeptide-transferase
EC numbers: 2.7.8.13 (phospho-N-acetylmuramoyl-pentapeptide-transferase)
Source identifiers: SABIO-RK 9670
MetaNetX MNXR133896
